Left side:
- Leu-enkephalin [Leu-enkephalin zwitterion]: CHEBI:190689; formula C28H37N5O7, charge 0; SMILES CC(C)C[C@H](NC(=O)[C@H](Cc1ccccc1)NC(=O)CNC(=O)CNC(=O)[C@@H]([NH3+])Cc1ccc(O)cc1)C(=O)[O-]
- H2O [water]: CHEBI:15377; formula H2O, charge 0; SMILES O
Right side:
- L-tyrosylglycylglycine [Tyr-Gly-Gly zwitterion]: CHEBI:190708; formula C13H17N3O5, charge 0; SMILES [NH3+][C@@H](Cc1ccc(O)cc1)C(=O)NCC(=O)NCC(=O)[O-]
- L-phenylalanyl-L-leucine [Phe-Leu zwitterion]: CHEBI:190710; formula C15H22N2O3, charge 0; SMILES CC(C)C[C@H](NC(=O)[C@@H]([NH3+])Cc1ccccc1)C(=O)[O-]
Reaction SMILES (left to right): CC(C)C[C@H](NC(=O)[C@H](CC1=CC=CC=C1)NC(=O)CNC(=O)CNC(=O)[C@@H]([NH3+])CC1=CC=C(O)C=C1)C(=O)[O-].[H]O[H]>>[NH3+][C@@H](CC1=CC=C(O)C=C1)C(=O)NCC(=O)NCC(=O)[O-].CC(C)C[C@H](NC(=O)[C@@H]([NH3+])CC1=CC=CC=C1)C(=O)[O-]
Status: approved, chemically balanced.

Enzymes curated in Swiss-Prot (9 proteins, 9 organisms):
- Homo sapiens (Human): ACE, Angiotensin-converting enzyme (P12821; physiological direction left-to-right; experimental; PMID:6270633, PMID:656131)
- Bos taurus (Bovine): ACE, Angiotensin-converting enzyme (P12820; physiological direction left-to-right; by similarity)
- Gallus gallus (Chicken): ACE, Angiotensin-converting enzyme (Q10751; physiological direction left-to-right; by similarity)
- Mesocricetus auratus (Golden hamster): Ace, Angiotensin-converting enzyme (Q50JE5; physiological direction left-to-right; by similarity)
- Mus musculus (Mouse): Ace, Angiotensin-converting enzyme (P09470; physiological direction left-to-right; by similarity)
- Oryctolagus cuniculus (Rabbit): ACE, Angiotensin-converting enzyme (P12822; physiological direction left-to-right; by similarity)
- Pan troglodytes (Chimpanzee): ACE, Angiotensin-converting enzyme (Q9GLN7; physiological direction left-to-right; by similarity)
- Rattus norvegicus (Rat): Ace, Angiotensin-converting enzyme (P47820; physiological direction left-to-right; by similarity)
- Sus scrofa (Pig): ACE, Angiotensin-converting enzyme (F1RRW5; physiological direction left-to-right; by similarity)

Literature: PMID:6270633, PMID:656131

These participants make up RHEA:71487: Leu-enkephalin + H2O = L-tyrosylglycylglycine + L-phenylalanyl-L-leucine
